Pathway figure: Mechanistic overview scheme of the effects of aircraft noise on endothelial function
Paper: Interventions by Cardiovascular Drugs Against Aircraft Noise-Induced Cardiovascular Oxidative Stress and Damage. Marin Kuntić, et al. Antioxidants (Basel). 2025 Jan;14(1). PMC11759193, F7
Automatic matches of the figure's words to Homo sapiens gene names (unchecked): CRH, CUL3, CD68, KEAP1, NOX1

Caption: Mechanistic overview scheme of the effects of aircraft noise on endothelial function. Noise acts on the stress response pathway, activating the sympathetic nervous system and the hypothalamic–pituitary–adrenal (HPA) axis through the activation of the amygdala and the hypothalamus, by releasing corticotropin-releasing hormone (CRH) into the pituitary gland, further stimulating the release of adrenocorticotropic hormone (ACTH) into the circulation [36]. Sympathetic nervous system activation induces inflammation and oxidative stress through catecholamine release. Catecholamines bind to α- and β-adrenergic receptors in the brain, on immune cells, and on vascular/cardiac tissue, which promote downstream activation of ROS-releasing enzymes and mediators of inflammation, leading to endothelial dysfunction. Treatment with α- or β-receptor blockers reduced markers of inflammation and oxidative stress in both the cardiovascular and brain tissue and alleviated the negative effects on the endothelial function. Some of the depicted pathways were summarized from previous work [10]. Arrows up or down nearby protein names mean up- or downregulation of protein. Created with BioRender.com
